Regulon: Cobalamin regulon
Species: Shewanella oneidensis MR-1
Database: RegPrecise 3
Biological process: Cobalamin biosynthesis
Effector: Adenosylcobalamin
Regulator family: RF00174
Regulog: Cobalamin - Shewanellaceae
Regulator type: RNA regulatory element
Size: 8 genes in 2 operons
Method: comparative genomics reconstruction; positions are relative to the first gene's start codon

Regulated operons:
- btuB. Element: TTGAGTCAACCTTCT... at -338 (score 74.4). Genes: btuB (SO_0815): Outer membrane vitamin B12 receptor BtuB.
- btuD-btuC-cobT-cobS-cobU-cbiP-btuR. Element: TAAATGTCGCAGAAA... at -475 (score 57.8). Genes: btuD (SO_1033): Vitamin B12 ABC transporter, ATPase component BtuD; btuC (SO_1034): Vitamin B12 ABC transporter, permease component BtuC; cobT (SO_1035): Nicotinate-nucleotide--dimethylbenzimidazole phosphoribosyltransferase (EC 2.4.2.21); cobS (SO_1036): Cobalamin synthase; cobU (SO_1037): Adenosylcobinamide-phosphate guanylyltransferase (EC 2.7.7.62); cbiP (SO_1038): Cobyric acid synthase; btuR (SO_1039): Cob(I)alamin adenosyltransferase (EC 2.5.1.17).
